hMediator complex (MED23, CDK8, CCNC)

Organism: Homo sapiens

Subunits:
Cyclin-C (CCNC, UniProt P24863). Component of the Mediator complex, a coactivator involved in regulated gene transcription of nearly all RNA polymerase II-dependent genes. Mediator functions as a bridge to convey information from gene-specific regulatory proteins to the basal RNA polymerase II transcription machinery. Mediator is recruited to promoters by direct interactions with regulatory proteins and serves as a scaffold for the assembly of a functional preinitiation complex with RNA polymerase II and the general transcription factors. Binds to and activates cyclin-dependent kinase CDK8 that phosphorylates the CTD (C-terminal domain) of the large subunit of RNA polymerase II (RNAp II), which may inhibit the formation of a transcription initiation complex.
Cell division protein kinase 8 (CDK8, UniProt P49336), EC 2.7.11.22; 2.7.11.23. Component of the Mediator complex, a coactivator involved in regulated gene transcription of nearly all RNA polymerase II-dependent genes. Mediator functions as a bridge to convey information from gene-specific regulatory proteins to the basal RNA polymerase II transcription machinery. Mediator is recruited to promoters by direct interactions with regulatory proteins and serves as a scaffold for the assembly of a functional preinitiation complex with RNA polymerase II and the general transcription factors. Phosphorylates the CTD (C-terminal domain) of the large subunit of RNA polymerase II (RNAp II), which may inhibit the formation of a transcription initiation complex. Phosphorylates CCNH leading to down-regulation of the TFIIH complex and transcriptional repression. Recruited through interaction with MAML1 to hyperphosphorylate the intracellular domain of NOTCH, leading to its degradation
Mediator of RNA polymerase II transcription subunit 23 (MED23, UniProt Q9ULK4). Required for transcriptional activation subsequent to the assembly of the preinitiation complex (By similarity). Component of the Mediator complex, a coactivator involved in the regulated transcription of nearly all RNA polymerase II-dependent genes. Mediator functions as a bridge to convey information from gene-specific regulatory proteins to the basal RNA polymerase II transcription machinery. Mediator is recruited to promoters by direct interactions with regulatory proteins and serves as a scaffold for the assembly of a functional preinitiation complex with RNA polymerase II and the general transcription factors. Required for transcriptional activation by adenovirus E1A protein. Required for ELK1-dependent transcriptional activation in response to activated Ras signaling.